Caption: Transitory NRF2 activation in OLK tissues upregulates the WNT signaling pathway, increasing cell keratinization and countering PDT-induced high oxidative stress, thereby reinforcing the epithelial barrier and collectively promoting PDT resistance (left panel). Nevertheless, the NRF2 inhibitor brusatol has been demonstrated to suppress aberrant NRF2 signaling, block WNT pathway transduction, inhibit cell keratinization and restore cellular sensitivity to cytotoxic ROS, thereby increasing susceptibility to PDT treatment (right panel)
Paper: NRF2 modulates WNT signaling pathway to enhance photodynamic therapy resistance in oral leukoplakia. Tiantian Xu, et al. EMBO Mol Med. 2025 Jul;17(7). PMC12254380, F7
Pathway figure: Molecular mechanism of NRF2 mediates PDT treatment resistance in OLK patients and corresponding targeted sensitization strategies
